Organism: Danio rerio

## Reactions catalysed
D-Lactic acid + 2 Ferricytochrome c => Pyruvic acid + 2 Ferrocytochrome c + 2 Hydrogen Ion

Enzyme or complex: Lactic acid dehydrogenase (Lactate dehydrogenase D, ldhd, UniProt Q803V9)